RHEA:11384: (S)-2-hydroxy-fatty-acid dehydrogenase

Enzyme classification: EC 1.1.1.99, (S)-2-hydroxy-fatty-acid dehydrogenase
Equation: (S)-2-hydroxyoctadecanoate + NAD(+) = 2-oxooctadecanoate + NADH + H(+)
Left side:
- (S)-2-hydroxyoctadecanoate: CHEBI:58386; formula C18H35O3, charge -1; SMILES CCCCCCCCCCCCCCCC[C@H](O)C(=O)[O-]
- NAD(+) [NAD(1−)]: CHEBI:57540; formula C21H26N7O14P2, charge -1; SMILES NC(=O)c1ccc[n+]([C@@H]2O[C@H](COP(=O)([O-])OP(=O)([O-])OC[C@H]3O[C@@H](n4cnc5c(N)ncnc54)[C@H](O)[C@@H]3O)[C@@H](O)[C@H]2O)c1
Right side:
- 2-oxooctadecanoate: CHEBI:17162; formula C18H33O3, charge -1; SMILES CCCCCCCCCCCCCCCCC(=O)C(=O)[O-]
- NADH [NADH(2−)]: CHEBI:57945; formula C21H27N7O14P2, charge -2; SMILES NC(=O)C1=CN([C@@H]2O[C@H](COP(=O)([O-])OP(=O)([O-])OC[C@H]3O[C@@H](n4cnc5c(N)ncnc54)[C@H](O)[C@@H]3O)[C@@H](O)[C@H]2O)C=CC1
- H(+) [hydron]: CHEBI:15378; formula H, charge 1; SMILES [H+]
Reaction SMILES (left to right): CCCCCCCCCCCCCCCC[C@H](O)C(=O)[O-].NC(=O)C1=CC=C[N+]([C@@H]2O[C@H](COP(=O)([O-])OP(=O)([O-])OC[C@H]3O[C@@H](N4C=NC5=C4N=CN=C5N)[C@H](O)[C@@H]3O)[C@@H](O)[C@H]2O)=C1>>CCCCCCCCCCCCCCCCC(=O)C(=O)[O-].NC(=O)C1=CN([C@@H]2O[C@H](COP(=O)([O-])OP(=O)([O-])OC[C@H]3O[C@@H](N4C=NC5=C4N=CN=C5N)[C@H](O)[C@@H]3O)[C@@H](O)[C@H]2O)C=CC1.[H+]
Status: approved, chemically balanced.
Gene Ontology function: GO:0047050 (S)-2-hydroxy-fatty acid dehydrogenase activity
Cross-references: MetaCyc 1.1.1.99-RXN; KEGG R03022

Literature: PMID:5443694
